Caption: The hedgehog signaling pathway. (A) In the absence of hedgehog (Hh) ligands, the transmembrane receptor patched (PTCH) inhibits entry of the G-protein-coupled receptor-like transmembrane signal transducer smoothened (SMO). Glioma-associated oncogene (GLI) transcription factors are sequestered in the cytoplasm in a complex containing the negative regulator suppressor of fused (SUFU). GLIs are processed into a transcriptional repressor form or degraded. (B) Hh signaling is activated when Hh binds to PTCH on the cell surface. Both molecules are then internalized (and PTCH is degraded), allowing SMO to activate downstream signaling events. The GLI transcription factors are released from SUFU and processed into their activating forms. Activated GLIs translocate into the nucleus and promote transcription of Hh pathway target genes.
Paper: Targeted treatment for sonic hedgehog-dependent medulloblastoma. Mark W. Kieran. Neuro Oncol. 2014 Aug;16(8):1037-1047. PMC4096181, F1
Pathway figure: The hedgehog signaling pathway
